Relations of Homo sapiens MIR3923 in Comparative Toxicogenomics Database, through Pathway Commons

MIR3923 is affected by Aflatoxin B2 alpha [PMID 30157460].